Pyridoxine 5'-phosphate biosynthesis in Xanthomonas oryzae pv. oryzae (strain MAFF 311018)

Class: Cofactor biosynthesis

Sub-pathway: pyridoxine 5'-phosphate from D-erythrose 4-phosphate
Step 3 of 5: Phosphoserine aminotransferase, gene serC (XOO2268), UniProt Q2P354, EC 2.6.1.52
  O-phospho-L-serine + 2-oxoglutarate = 3-phosphooxypyruvate + L-glutamate [RHEA:14329]
  4-(phosphooxy)-L-threonine + 2-oxoglutarate = (R)-3-hydroxy-2-oxo-4-phosphooxybutanoate + L-glutamate [RHEA:16573]
  Cofactors: pyridoxal 5'-phosphate
  Location: Cytoplasm
  Evidence for the pathway: by sequence model
Step 5 of 5: Pyridoxine 5'-phosphate synthase, gene pdxJ (XOO0012), UniProt Q2P9L0, EC 2.6.99.2
  3-amino-2-oxopropyl phosphate + 1-deoxy-D-xylulose 5-phosphate = pyridoxine 5'-phosphate + phosphate + 2 H2O + H(+) [RHEA:15265]
  Location: Cytoplasm
  Evidence for the pathway: by sequence model
